Organism: Mus musculus
Source: TRRUST v2
Content: regulatory links found by sentence-based text mining and checked by hand

Activated targets (1):
- Ifnb1 (interferon beta 1, fibroblast): PMID 19108859

Transcription factor: Ifih1 (interferon induced with helicase C domain 1)
